Pathway figure: Putative brassinosteroids biosynthetic pathway
Paper: Gene Silencing and Over-Expression Studies in Concurrence With Promoter Specific Elicitations Reveal the Central Role of WsCYP85A69 in Biosynthesis of Triterpenoids in Withania somnifera (L.) Dunal. Arti Sharma, et al. Front Plant Sci. 2019;10:842. PMC6624744, F1

Caption: Putative brassinosteroids biosynthetic pathway. Schematic representation of brassinosteroids biosynthetic pathway showing early and late C-6 oxidation pathways. Mevalonate and non-mevalonate pathways synthesize cycloartenol which leads to the synthesis of isofucosterol and 24-methylenecholesterol which further synthesize stigmasterol and withanolides as well as brassinolide respectively, driven via separate routes. This 24-methylenecholesterol then undergoes various reactions to form active brassinosteroids. Enzymes involved are: Dwarf4 (DWF4): DET2, CYP85A1, CYP85A2, CYP90A1, and CYP90B1 (found in Arabidopsis) and CYP90D2 () and CYP92A6 designated with an asterisk present in rice and pea, respectively.
